alpha-pinene
organism not stated, Comparative Toxicogenomics Database, MeSH C005451

Alpha-pinene binds to protein:
- CYP2B6 (PMID 29723517)
